Krt5 (MGI:MGI:96702)
GO-CAM causal activity model. Organism: Mus musculus.

Annotated activities:
- Krt5 has protein binding; input Krt33a [physical interaction: PMID 11591653]
- Krt5 has protein binding [physical interaction: PMID 11063033]
Other statements:
- Krt5 (located in keratin filament) [direct assay: PMID 7679677]
- Krt5 (located in mitochondrion) [high throughput direct assay: PMID 18614015]
- Krt5 (located in plasma membrane) [direct assay: PMID 21464233]